Organism: Homo sapiens

Steps, following the curated links (steps without a link are placed after those that make their inputs):

Step 1. ERBB2 homodimerization
Equation: 2 ERBB2:ERBIN:HSP90:CDC37 [plasma membrane] => 2 HSP90 [cytosol] + 2 CDC37 homodimer [cytosol] + ERBB2 homodimer [plasma membrane] + 2 ERBIN [plasma membrane]
ERBB2, present at low levels in normal cells, is overexpressed in cancer cells with ERBB2 gene amplification, leading to growth factor-independent activation of ERBB2 signaling through formation of ERBB2 homodimers (Pickl and Ries 2009, Maadi et al. 2018). It is assumed that during homodimerization, similar to normal heterodimerization with ligand-activated ERBB family members, chaperone proteins HSP90 and CDC37, as well as ERBB2IP, dissociate from ERBB2 (Borg et al. 2000, Xu et al. 2001, Citri et al. 2004).
Where:
  ERBB2:ERBIN:HSP90:CDC37 = complex of HSP90, ErbB2, CDC37 homodimer, ERBIN
  HSP90 = complex of 2 HSP90AA1(2-732)
  CDC37 homodimer = complex of 2 CDC37
  ERBB2 homodimer = complex of 2 ErbB2
PMID: 15568014, 29490608, 11071886, 18978815, 10878805
Followed by: step 2

Step 2. Trans-autophosphorylation of ERBB2 homodimer
Equation: ERBB2 homodimer [plasma membrane] + 12 ATP [cytosol] => 12 ADP [cytosol] + p-ERBB2 homodimer [plasma membrane]
Enzyme or catalyst: ERBB2 homodimer [plasma membrane], protein tyrosine kinase activity (EC 2.7.10.2)
Inhibited by: ERBB2:trastuzumab:ERBIN:HSP90:CDC37 [plasma membrane] (active unit: D5v8 (5082)) | ERBB2:TKIs:ERBIN:HSP90:CDC37 [plasma membrane] (active unit: lapatinib, neratinib, afatinib, AZ5104, tesevatinib, canertinib, sapitinib, CP-724714, AEE78)
ERBB2 homodimers trans-autophosphorylate to form phosphorylated ERBB2 that activates downstream signaling cascades (Hazan et al. 1990, Ricci et al. 1995, Pickl and Ries 2009, Maadi et al. 2018). The best characterized trans-autophophosphorylation sites in ERBB2 heterodimers are tyrosines Y1023, Y1139, Y1196, Y1221, Y1222 and Y1248. Studies of ERBB2 homodimers have not investigated trans-autophosphorylated tyrosines of ERBB2 comprehensively. Instead, each study reported a subset of trans-autophosphorylation sites:
Y1023 and Y1248 (Hazan et al. 1990);
Y1139, Y1221 and Y1248 (Ricci et al. 1995);
Y1248 (Pickl and Ries 2009);
Y1139 and Y1248 (Maadi et al. 2018) – this study also identified Y1005, Y1112, Y1127 and Y1196 as trans-autophosphorylation sites.
For ERBB2 homodimers, six canonical sites (Y1023, Y1139, Y1196, Y1221, Y1222 and Y1248) have been annotated as trans-autophosphorylation sites. This information will be revised as more experimental data becomes available.
Where:
  p-ERBB2 homodimer = complex of 2 p-6Y-ERBB2
  p-6Y-ERBB2: with O4'-phospho-L-tyrosine at 1023, O4'-phospho-L-tyrosine at 1139, O4'-phospho-L-tyrosine at 1196, O4'-phospho-L-tyrosine at 1221, O4'-phospho-L-tyrosine at 1222, O4'-phospho-L-tyrosine at 1248
  ERBB2:trastuzumab:ERBIN:HSP90:CDC37 = complex of HSP90, CDC37 homodimer, ERBB2:trastuzumab, ERBIN
  ERBB2:trastuzumab = complex of ErbB2, D5v8 (5082)
  ERBB2:TKIs:ERBIN:HSP90:CDC37 = complex of HSP90, CDC37 homodimer, ERBIN, ERBB2:TKIs
  ERBB2:TKIs = complex of lapatinib, neratinib, afatinib, AZ5104, tesevatinib, canertinib, sapitinib, CP-724714, AEE78, ErbB2
  lapatinib, neratinib, afatinib, AZ5104, tesevatinib, canertinib, sapitinib, CP-724714, AEE78 = any of AEE788, AZ5104, Afatinib, CP-724714, CI-1033, Tykerb, HKI-272, Sapitinib, XL647
  AEE788 = AEE788 [Guide to Pharmacology:7643]
  AZ5104 = AZ5104 [Guide to Pharmacology:11580]
  Afatinib = afatinib [Guide to Pharmacology:5667]
  CP-724714 = CP-724714 [Guide to Pharmacology:7883]
  CI-1033 = canertinib [Guide to Pharmacology:5675]
  Tykerb = lapatinib [Guide to Pharmacology:5692]
  HKI-272 = neratinib [Guide to Pharmacology:5686]
  Sapitinib = sapitinib [Guide to Pharmacology:7717]
  XL647 = tesevatinib [Guide to Pharmacology:7944]
PMID: 1706616, 29490608, 18978815, 7478576
Followed by: step 3

Step 3. SHC1 binds phosphorylated ERBB2 homodimer
Equation: SHC1(1-583) [cytosol] + p-ERBB2 homodimer [plasma membrane] => p-ERBB2 homodimer:SHC1 [plasma membrane]
Inhibited by: PTPN12 [cytosol]
SHC1 binds to autophosphorylated ERBB2 homodimers (Pickl and Ries 2009). As PTPN12 dephosphorylates tyrosine Y1248 of ERBB2, inhibiting SHC1 binding to ERBB2 (Sun et al. 2011), and as Y1248 is autophosphorylated in ERBB2 homodimers (Pickl and Ries 2009, Maadi et al. 2018), it is assumed that PTPN12 negatively regulates SHC1 binding to ERBB2 homodimers.
Where:
  p-ERBB2 homodimer:SHC1 = complex of SHC1(1-583), p-ERBB2 homodimer
PMID: 21376233, 18978815
Followed by: step 4

Step 4. ERBB2 homodimer phosphorylates SHC1
Equation: p-ERBB2 homodimer:SHC1 [plasma membrane] + 2 ATP [cytosol] => 2 ADP [cytosol] + p-ERBB2 homodimer:p-Y349,Y350-SHC1 [plasma membrane]
Enzyme or catalyst: p-ERBB2 homodimer:SHC1 [plasma membrane], protein tyrosine kinase activity (active unit: p-ERBB2 homodimer) (EC 2.7.10.2)
While phosphorylation of SHC1 upon binding to homodimers of overexpressed ERBB2 has not been tested, it is assumed, based on SHC1 binding and downstream activation of RAS signaling (Pickl and Ries 2009), that ERBB2 homodimers, similar to ERBB2 heterodimers, phosphorylate SHC1, enabling it to recruit GRB2:SOS1 complex and activate downstream RAS/RAF/MAPK signaling.
Where:
  p-ERBB2 homodimer:p-Y349,Y350-SHC1 = complex of p-Y349,Y350-SHC1, p-ERBB2 homodimer
  p-Y349,Y350-SHC1: with O4'-phospho-L-tyrosine at 349, O4'-phospho-L-tyrosine at 350
PMID: 18978815
Followed by: step 5

Step 5. Recruitment of GRB2:SOS1 to p-SHC1 in complex with phosphorylated ERBB2 homodimer
Equation: GRB2-1:SOS1 [cytosol] + p-ERBB2 homodimer:p-Y349,Y350-SHC1 [plasma membrane] => p-ERBB2 homodimer:p-Y349,Y350-SHC1:GRB2:SOS1 [plasma membrane]
Both GRB2 and SHC1 are recruited to autophosphorylated ERBB2 homodimers (Pickl and Ries 2009). It is assumed, by analogy to the behavior of normal ERBB2 heterodimers, that GRB2 is recruited to ERBB2 homodimers through SHC1, and that GRB2 is in complex with SOS1.
Where:
  GRB2-1:SOS1 = complex of GRB2-1, SOS1
  p-ERBB2 homodimer:p-Y349,Y350-SHC1:GRB2:SOS1 = complex of GRB2-1:SOS1, p-ERBB2 homodimer:p-Y349,Y350-SHC1
PMID: 18978815
Followed by: step 6

Step 6. RAS guanyl-nucleotide exchange mediated by SOS1 in complex with GRB2 and ERBB2 homodimer:p-SHC1
Equation: p21 RAS:GDP [plasma membrane] + GTP [cytosol] => GDP [cytosol] + p21 RAS:GTP [plasma membrane]
Enzyme or catalyst: p-ERBB2 homodimer:p-Y349,Y350-SHC1:GRB2:SOS1 [plasma membrane], guanyl-nucleotide exchange factor activity (active unit: GRB2-1:SOS1)
Based on activation of RAS signaling by autophosphorylated ERBB2 homodimers, as well as binding of GRB2 and SHC1 to ERBB2 homodimers (Pickl and Ries 2009), it is assumed that SOS1, recruited to ERBB2 homodimers through GRB2, mediates GDP to GTP exchange on RAS protein family, resulting in formation of the active RAS:GTP complex.
Where:
  p21 RAS:GDP = complex of GDP, mature p21 RAS
  mature p21 RAS = any of S-Farn-Me-PalmS KRAS4A, S-Farn-Me PalmS NRAS, S-Farn-Me-2xPalmS HRAS, S-Farn-Me KRAS4B
  S-Farn-Me-PalmS KRAS4A: with S-farnesyl-L-cysteine methyl ester at 186, S-palmitoyl-L-cysteine at 180
  S-Farn-Me PalmS NRAS: with S-farnesyl-L-cysteine methyl ester at 186, S-palmitoyl-L-cysteine at 181
  S-Farn-Me-2xPalmS HRAS: with S-farnesyl-L-cysteine methyl ester at 186, S-palmitoyl-L-cysteine at 181, S-palmitoyl-L-cysteine at 184
  S-Farn-Me KRAS4B: with S-farnesyl-L-cysteine methyl ester at 185
  p21 RAS:GTP = complex of GTP, mature p21 RAS
PMID: 18978815

Step 7. ERBB2 binds trastuzumab
Equation: ERBB2:ERBIN:HSP90:CDC37 [plasma membrane] + D5v8 (5082) [extracellular region] => ERBB2:trastuzumab:ERBIN:HSP90:CDC37 [plasma membrane]
ERBB2 signaling is inhibited by binding of ERBB2 to ERBB2-directed therapeutic recombinant antibody trastuzumab (herceptin), used an anti-cancer therapeutic in tumors that overexpress ERBB2 (Hudziak et al. 1989, Carter et al. 1992). Trastuzumab does not prevent homodimerization of overexpressed ERBB2 and remains bound to ERBB2 (HER2) homodimers (Maadi et al. 2018). Autophosphorylation of ERBB2 homodimers and downstream signaling is inhibited by trastuzumab (Pickl and Ries 2009). It is unclear whether trastuzumab mainly acts through endocytosis-mediated downregulation of ERBB2 receptor on the cell surface or through interference with the kinase activity. The mechanism of trastuzumab action may also rely on antibody-dependent cellular cytotoxicity (ADCC) (Maadi et al. 2008).
PMID: 2566907, 1350088, 29490608, 18978815

Step 8. ERBB2 binds TKIs
Equation: lapatinib, neratinib, afatinib, AZ5104, tesevatinib, canertinib, sapitinib, CP-724714, AEE78 [cytosol] + ERBB2:ERBIN:HSP90:CDC37 [plasma membrane] => ERBB2:TKIs:ERBIN:HSP90:CDC37 [plasma membrane]
ERBB2 can bind to and be inhibited by the following tyrosine kinase inhibitors (TKIs):
lapatinib (Xia et al. 2002, Wood et al. 2004)
neratinib (Rabindran et al. 2004)
afatinib (Li et al. 2008)
AZ5104 (Hanker et al. 2017)
tesevatinib (Gendreau et al. 2007)
canertinib (Nelson and Fry 2001)
sapitinib (Hickinson et al. 2010)
CP-724714 (Jani et al. 2007)
AEE788 (Traxler et al. 2014). Tyrosine kinase inhibitors do not prevent ERBB2 heterodimerization, but intefere with its kinase activity.
The following tyrosine kinase inhibitors were shown to be especially effective against overexpressed ERBB2 and to inhibit kinase activity of ERBB2 homodimers:
afatinib (Rabindran et al. 2004)
neratinib (Rabindran et al. 2004)
lapatinib (Rabindran et al. 2004).
PMID: 17942920, 15256466, 15374980, 11278435, 15173008, 12214266, 28274957, 17575237, 18408761, 20145185

Participating genes (12): 5082, CDC37, ERBB2, ERBIN, GRB2, HRAS, HSP90AA1, KRAS, NRAS, PTPN12, SHC1, SOS1

Pathway: Constitutive Signaling by Overexpressed ERBB2
Reactome R-HSA-9634285

Part of: Signaling by ERBB2 in Cancer

Overexpression of ERBB2 (HER2), usually as a consequence of ERBB2 gene amplification, results in formation of ERBB2 homodimers. Under normal conditions, only ERBB2 heterodimers form, as ERBB2 is expressed at low levels.
ERBB2 homodimerization leads to activation of ERBB2 signaling in the absence of growth factors. Signaling by ERBB2 homodimers mainly activates the RAS/RAF/MAPK signaling cascade, while PI3K/AKT signaling is not significantly affected (Pickl and Ries 2009).
Trastuzumab (Herceptin), a recombinant antibody clinically approved as an anti-cancer therapeutic for ERBB2-overexpressing cancers, preferentially binds to ERBB2 homodimers (Pickl and Ries 2009).
Accurate functional analysis of ERBB2 signaling may require 3D instead of 2D cell culture (Pickl and Ries 2009).
PMID: 18978815